MNXR158561: Carnitine O-Palmitoyltransferase

Reaction: nonadecanoyl-CoA (MNXM1103983) + (R)-carnitine (MNXM1105737) = CoA (MNXM727276) + CAR(19:0) (MNXM744585)
Mass and charge balanced.
Compounds:
- nonadecanoyl-CoA (MNXM1103983; chebi:75105), C40H68N7O17P3S, charge -4, SMILES CCCCCCCCCCCCCCCCCCC(=O)SCCNC(=O)CCNC(=O)[C@H](O)C(C)(C)COP(=O)([O-])OP(=O)([O-])OC[C@H]1O[C@@H](N2C=NC3=C2N=CN=C3N)[C@H](O)[C@@H]1OP(=O)([O-])[O-]
- (R)-carnitine (MNXM1105737; chebi:16347), C7H15NO3, charge 0, SMILES C[N+](C)(C)C[C@H](O)CC(=O)[O-]
- CoA (MNXM727276; chebi:57287), C21H32N7O16P3S, charge -4, SMILES CC(C)(COP(=O)([O-])OP(=O)([O-])OC[C@H]1O[C@@H](N2C=NC3=C2N=CN=C3N)[C@H](O)[C@@H]1OP(=O)([O-])[O-])[C@@H](O)C(=O)NCCC(=O)NCCS
- CAR(19:0) (MNXM744585; chebi:165599), C26H51NO4, charge 0, SMILES CCCCCCCCCCCCCCCCCCC(=O)O[C@H](CC(=O)[O-])C[N+](C)(C)C

The same reaction in each source database:
- BiGG HMR_2675 (Carnitine O-Palmitoyltransferase): L-Carnitine + Nonadecanoyl Coenzyme A = Coenzyme A + Nonadecanoylcarnitine
- BiGG HMR_2677 (Carnitine O-Acetyltransferase): L-Carnitine + Nonadecanoyl Coenzyme A = Coenzyme A + Nonadecanoylcarnitine
